Organism: Pasteurellales
Source: RegPrecise 3
Regulator type: RNA regulatory element
Genomes: Haemophilus influenzae Rd KW20 (1 genes); Mannheimia succiniciproducens MBEL55E (1 genes); Haemophilus somnus 2336 (1 genes); Haemophilus ducreyi 35000HP (2 genes); Pasteurella multocida subsp. multocida str. Pm70 (1 genes); Actinobacillus pleuropneumoniae serovar 7 str. AP76 (2 genes); Haemophilus parasuis SH0165 (1 genes); Aggregatibacter aphrophilus NJ8700 (1 genes)

Regulated gene orthologs, most conserved first:
- lysW (Predicted lysine transporter, NhaC family): 8 of 8 genomes (HI1586, MS1321, HSM_1255, HD1227, PM0871, APP7_0526, HAPS_1122, NT05HA_0885)
- lysC (Aspartokinase (EC 2.7.2.4)): 2 of 8 genomes (HD1375, APP7_0752)

Regulog: Lysine - Pasteurellales
Biological process: Lysine biosynthesis
Effector: Lysine
Regulator family: RF00168
